SdaR regulon
Vibrio cholerae O1 biovar eltor str. N16961, RegPrecise 3

Biological process: Glycerate utilization
Effector: D-glycerate
Regulator family: SdaR
Regulator locus tag: VCA0905
Regulog: SdaR - Vibrionales
Regulator type: Transcription factor
Regulation mode: activator
Size: 2 genes in 1 operons
Method: comparative genomics reconstruction; positions are relative to the first gene's start codon

Regulated operons:
Operon grtP-garK
  Site: AATTGTGCATCTGCACAGTT at -158 (score 6.4)
  grtP (VCA0904): D-glycerate transporter, GntP family
  garK (VCA0903): Glycerate kinase (EC 2.7.1.31)
